Ortholog: pyruvate dehydrogenase kinase isoform 1
KEGG ortholog K12077
Symbol: PDK1
EC: 2.7.11.2

[Pathways]
- HIF-1 signaling pathway (map04066)
- Central carbon metabolism in cancer (map05230)

[Functional classification]
- KEGG Orthology (KO) > Brite Hierarchies > Protein families: metabolism > Protein kinases
- Enzymes > 2. Transferases > 2.7  Transferring phosphorus-containing groups > 2.7.11  Protein-serine/threonine kinases > 2.7.11.2  [pyruvate dehydrogenase (acetyl-transferring)] kinase
- Protein kinases > Serine/threonine kinases: Other > PDHK family [OT]

[Genes in model organisms]
- Homo sapiens (human): PDK1
- Mus musculus (house mouse): Pdk1
- Saccharomyces cerevisiae (budding yeast): PKP1
- Rattus norvegicus (rat): Pdk1
- Danio rerio (zebrafish): pdk1

[Cross-references]
- GO: 0004740

[References]
- Balendran A et al. PDK1 acquires PDK2 activity in the presence of a synthetic peptide derived from the carboxyl terminus of PRK2. Curr Biol 9:393-404 (1999) doi:10.1016/S0960-9822(99)80186-9
- Hitosugi T et al. Tyrosine phosphorylation of mitochondrial pyruvate dehydrogenase kinase 1 is important for cancer metabolism. Mol Cell 44:864-77 (2011) doi:10.1016/j.molcel.2011.10.015
